Organism: Homo sapiens
Location: Nucleus; Nucleus; nucleolus
General function: Involved in GTP binding
Specific function: May be required to maintain the proliferative capacity of stem cells and may play an important role in tumorigenesis
Domains: MMR_HSR1 (PF01926), GN3L_Grn1 (PF08701)

## Associated metabolites
Guanosine triphosphate

## Gene Ontology
Component: cell part; intracellular
Function: binding; nucleotide binding; purine nucleotide binding; guanyl nucleotide binding; guanyl ribonucleotide binding; gtp binding

## References
PMID 14702039, PMID 15489334, PMID 19608861, PMID 19690332, PMID 16641997, PMID 12429849, PMID 11085516, PMID 16012751, PMID 11790298, PMID 12464630

Protein: Guanine nucleotide-binding protein-like 3 (gene GNL3, UniProt Q9BVP2, HMDBP08432, locus 3p21.1); also called E2-induced gene 3 protein, NNP47, Novel nucleolar protein 47, Nucleolar GTP-binding protein 3, Nucleostemin